Sphingosine 1-phosphate
Organism: Homo sapiens

Receptors in cell-cell communication lists:
1. GPR12 (G protein-coupled receptor 12): listed by MEBOCOST, MetaLinksDB; metabolite receptor; metabolite activation
2. GPR3 (G protein-coupled receptor 3): listed by MEBOCOST, MetaLinksDB; metabolite receptor; metabolite activation
3. GPR63 (Probable G protein-coupled receptor 63): listed by MEBOCOST, MetaLinksDB; metabolite receptor; metabolite activation
4. P2RY10 (Putative P2Y purinoceptor 10): listed by MEBOCOST, MetaLinksDB; metabolite receptor; metabolite activation
5. S1PR1 (Sphingosine 1-phosphate receptor 1): listed by MEBOCOST, MetaLinksDB; metabolite receptor; metabolite activation; metabolite binding; score 998; PMID 24977489, 25197261
6. S1PR2 (Sphingosine 1-phosphate receptor 2): listed by MEBOCOST, MetaLinksDB; metabolite receptor; metabolite activation; PMID 26518876, 25363242, 26669941
7. S1PR3 (Sphingosine 1-phosphate receptor 3): listed by MEBOCOST, MetaLinksDB; metabolite receptor; metabolite activation; metabolite binding; score 998; PMID 28943478
8. S1PR4 (Sphingosine 1-phosphate receptor 4): listed by MEBOCOST, MetaLinksDB; metabolite receptor; metabolite activation; metabolite binding; score 990
9. S1PR5 (Sphingosine 1-phosphate receptor 5): listed by MEBOCOST, MetaLinksDB; metabolite receptor; metabolite activation; metabolite binding; score 995; PMID 24977489